A KEGG ortholog group

[Pathways]
ABC transporters (map02010)

This ortholog is glucose/arabinose transport system permease protein.
KEGG ortholog K10198
Symbol: glcU, araU
